Capsanthin biosynthesis: steps and enzymes across species

Class: Carotenoid biosynthesis. Curated in 2 organisms.

Sub-pathway: capsanthin from antheraxanthin
Step 1 of 1:
- Capsanthin/capsorubin synthase, chromoplastic (EC 5.3.99.8), 2 proteins: all-trans-violaxanthin = all-trans-capsorubin; all-trans-antheraxanthin = all-trans-capsanthin; all-trans-violaxanthin = (5R,6S)-5,6-epoxi-capsanthin; (5R,6S)-5,6-epoxi-capsanthin = all-trans-capsorubin
